SNR7-L (SGD:S000006495)
Organism: Saccharomyces cerevisiae S288C
Type: Gene Ontology causal activity model

Annotated activities:
- SNR7-L acts in generation of catalytic spliceosome for second transesterification step [mutant phenotype: PMID 9430647]
- SNR7-L acts in mRNA splicing, via spliceosome [mutant phenotype: PMID 3555841]
- SNR7-L acts in spliceosomal complex assembly [direct assay: PMID 24231520]
- SNR7-L acts in alignment of 3' and 5' splice sites of mRNA [mutant phenotype: PMID 9430647]
- SNR7-L acts in mRNA 5'-splice site recognition [direct assay: PMID 18084028]
- SNR7-L has pre-mRNA 5'-splice site binding [direct assay: PMID 18084028]
Other statements:
- SNR7-L (contributes to second spliceosomal transesterification activity) [mutant phenotype: PMID 9430647]
- SNR7-L (part of U4/U6 x U5 tri-snRNP complex) [direct assay: PMID 10449419]
- SNR7-L (part of U5 snRNP) [direct assay: PMID 11720284]